Reaction: NADH (MNXM10) + Sirohydrochlorin (MNXM740870) = Dihydrosirohydrochlorin (MNXM739347) + NAD(+) (MNXM8)
Not balanced or not checked.
Compounds:
- NADH (MNXM10; chebi:57945), C21H27N7O14P2, charge -2, SMILES NC(=O)C1=CN([C@@H]2O[C@H](COP(=O)([O-])OP(=O)([O-])OC[C@H]3O[C@@H](N4C=NC5=C4N=CN=C5N)[C@H](O)[C@@H]3O)[C@@H](O)[C@H]2O)C=CC1
- Sirohydrochlorin (MNXM740870; biggM:srch), C42H39N4O16, charge -7, SMILES CC1(CC(=O)[O-])/C2=C/C3=C(CC(=O)[O-])C(CCC(=O)[O-])=C(C=C4N=C(/C=C5\[NH2+]/C(=C\C(=N2)C1CCC(=O)[O-])C(C)(CC(=O)[O-])C5CCC(=O)[O-])C(CC(=O)[O-])=C4CCC(=O)[O-])N3
- Dihydrosirohydrochlorin (MNXM739347; biggM:shcl)
- NAD(+) (MNXM8; chebi:57540), C21H26N7O14P2, charge -1, SMILES NC(=O)C1=CC=C[N+]([C@@H]2O[C@H](COP(=O)([O-])OP(=O)([O-])OC[C@H]3O[C@@H](N4C=NC5=C4N=CN=C5N)[C@H](O)[C@@H]3O)[C@@H](O)[C@H]2O)=C1

The same reaction in each source database:
- BiGG: H+ + Nicotinamide adenine dinucleotide - reduced + Sirohydrochlorin C42H38N4O16 = Nicotinamide adenine dinucleotide + Dihydrosirohydrochlorin C42H40N4O16

Names: Sirohydrochlorin dehydrogenase NAD; precorrin-2 dehydrogenase
EC numbers: 1.3.1.76 (precorrin-2 dehydrogenase)
Source identifiers: BiGG SHCHD2_1
MetaNetX MNXR146426
